MS4A7 (membrane-spanning 4-domains, subfamily A, member 7)
Signalling relations curated in SPIKE. Organism: Homo sapiens.

Interacts with: HMGCL (IP) [PMID 16169070]; SLC35F6 (Y2H) [PMID 16169070]